# EIIA

Organism: Escherichia coli
Source: iPTMnet
Note: the organism is that of the substrates

Substrates (phosphorylation sites) (4):
- manX (mannose-specific PTS enzyme IIAB component): H175 (UniProt); PMID 2681202
- chbB (N,N'-diacetylchitobiose-specific PTS enzyme IIB component): C10 (UniProt); PMID 11352587
- mtlA (mannitol-specific PTS enzyme IICBA component): C384 (UniProt); PMID 15258141
- treB (trehalose-specific PTS enzyme IIBC component): C29 (UniProt); PMID 2160944
